MNXR160132: Long O-antigen consisting of 25 repeat units group O:9 46 27 to lipopolysaccharide ligase

Reaction: Periplasmic lipopolysaccharide group O:9 46 27 with a long O antigen polysaccharide + undecaprenyl diphosphate = Periplasmic O antigen group O:9 46 27 polysaccharide with a long chain length (25 repeat units + Core oligosaccharide lipid A
Not balanced or not checked.

The same reaction in each source database:
- BiGG OA9_46_27LL (Long O-antigen consisting of 25 repeat units group O:9 46 27 to lipopolysaccharide ligase): H+ + Undecaprenyl diphosphate + Periplasmic lipopolysaccharide group O:9 46 27 with a long O antigen polysaccharide = Core oligosaccharide lipid A + Periplasmic O antigen group O:9 46 27 polysaccharide with a long chain length (25 repeat units
